# TFR2 (transferrin receptor 2)

Organism: Homo sapiens
Source: CollecTRI2
Regulator class: other regulator or complex
Content: signed links from curated resources and from text mining of abstracts (ExTRI2); counts in brackets are statements of an increase or a decrease

Activated targets (1):
- HAMP (hepcidin antimicrobial peptide): GOA; PMID 25635054
